Reaction: H2O + 1-Phosphatidyl-D-myo-inositol 4,5-bisphosphate <-> Phosphate + 1-Phosphatidyl-1D-myo-inositol 4-phosphate (SABIO-RK)

Arabidopsis thaliana: phosphoinositide 5-phosphatase (EC 3.1.3.36), IP5P14 (Q9SKB7). Source: Molecular and biochemical characterization of three WD-repeat-domain-containing inositol polyphosphate 5-phosphatases in Arabidopsis thaliana (PMID 15574849).
  - 1-Phosphatidyl-D-myo-inositol 4,5-bisphosphate + H2O => 1-Phosphatidyl-1D-myo-inositol 4-phosphate + Phosphate; cofactor Mg2+; rate law Michaelis-Menten; recombinant; 30 °C; concentration(1-Phosphatidyl-D-myo-inositol 4,5-bisphosphate) 0 to 0.00025 M, Km(1-Phosphatidyl-D-myo-inositol 4,5-bisphosphate) 0.000101 M, Vmax 8.1e-06 mol s^-1 g^-1, concentration(Mg2+) 0.003 M
Homo sapiens: inositol-phosphate phosphatase (EC 3.1.3.25).
  - H2O + 1-Phosphatidyl-D-myo-inositol 4,5-bisphosphate => 1-Phosphatidyl-1D-myo-inositol 4-phosphate + Phosphate; rate law Michaelis-Menten; recombinant; pH 8, 37 °C; Vmax 0.0002083 katal g^-1, Km(1-Phosphatidyl-D-myo-inositol 4,5-bisphosphate) 1.43e-05 M, concentration(1-Phosphatidyl-D-myo-inositol 4,5-bisphosphate) 5e-06 to 0.0001 M
Homo sapiens: phosphoinositide 5-phosphatase (EC 3.1.3.36).
  - H2O + 1-Phosphatidyl-D-myo-inositol 4,5-bisphosphate => 1-Phosphatidyl-1D-myo-inositol 4-phosphate + Phosphate; rate law Michaelis-Menten; pH 7.2, 37 °C; Vmax 1.275e-05 ± 3.183e-06 mol s^-1 g^-1, concentration(Mg2+) 0.0004 M, concentration(1-Phosphatidyl-D-myo-inositol 4,5-bisphosphate) 5e-05 to 0.001 M, Km(1-Phosphatidyl-D-myo-inositol 4,5-bisphosphate) 0.00027 M
  - 1-Phosphatidyl-D-myo-inositol 4,5-bisphosphate + H2O => 1-Phosphatidyl-1D-myo-inositol 4-phosphate + Phosphate; rate law Michaelis-Menten; pH 7.2, 37 °C; concentration(1-Phosphatidyl-D-myo-inositol 4,5-bisphosphate) 0.001 M, Vmax 1.275e-05 ± 3.183e-06 mol s^-1 g^-1, concentration(Mg2+) 2.5e-05 ± 0.001 M, Km(Mg2+) 1.2e-05 M
  - 1-Phosphatidyl-D-myo-inositol 4,5-bisphosphate + H2O => 1-Phosphatidyl-1D-myo-inositol 4-phosphate + Phosphate; rate law Competitive inhibition; pH 7.2, 37 °C; concentration(Ca2+) 0 to 0.00075 M, Vmax 1.275e-05 ± 3.183e-06 mol s^-1 g^-1, Ki(Ca2+) 5e-05 M, concentration(1-Phosphatidyl-D-myo-inositol 4,5-bisphosphate) 0.001 M, concentration(Mg2+) 0.0004 M
Homo sapiens: phosphoinositide 5-phosphatase (EC 3.1.3.36), INPP5B (P32019). Source: Identification and characterization of the phosphatidylinositol-(4, 5)-bisphosphate 5-phosphatase in human platelets (PMID 8106379).
  - 1-Phosphatidyl-D-myo-inositol 4,5-bisphosphate + H2O => Phosphate + 1-Phosphatidyl-1D-myo-inositol 4-phosphate; tissue platelet; rate law Michaelis-Menten; pH 7.2, 37 °C; Km(1-Phosphatidyl-D-myo-inositol 4,5-bisphosphate) 0.0002 M, Vmax 0.03333 mol s^-1 g^-1, concentration(1-Phosphatidyl-D-myo-inositol 4,5-bisphosphate) 1e-06 to 0.0006 M
  - H2O + 1-Phosphatidyl-D-myo-inositol 4,5-bisphosphate => Phosphate + 1-Phosphatidyl-1D-myo-inositol 4-phosphate; tissue platelet; rate law Michaelis-Menten; pH 7.2, 37 °C; Km(1-Phosphatidyl-D-myo-inositol 4,5-bisphosphate) 0.00025 M, concentration(1-Phosphatidyl-D-myo-inositol 4,5-bisphosphate) 1e-06 to 0.0006 M, Vmax 3.333e-05 mol s^-1 g^-1
  - 1-Phosphatidyl-D-myo-inositol 4,5-bisphosphate + H2O => Phosphate + 1-Phosphatidyl-1D-myo-inositol 4-phosphate; tissue platelet; rate law Michaelis-Menten; pH 7.2, 37 °C; Vmax 4.167e-08 mol s^-1 g^-1, Km(1-Phosphatidyl-D-myo-inositol 4,5-bisphosphate) 3.5e-05 M, concentration(1-Phosphatidyl-D-myo-inositol 4,5-bisphosphate) 1e-06 to 0.0006 M
  - 1-Phosphatidyl-D-myo-inositol 4,5-bisphosphate + H2O => 1-Phosphatidyl-1D-myo-inositol 4-phosphate + Phosphate; tissue platelet; rate law Michaelis-Menten; pH 7.2, 37 °C; concentration(1-Phosphatidyl-D-myo-inositol 4,5-bisphosphate) 1e-06 to 0.0006 M, Vmax 1.833e-05 mol s^-1 g^-1, Km(1-Phosphatidyl-D-myo-inositol 4,5-bisphosphate) 4.5e-05 M
Oryctolagus cuniculus: phosphoinositide 5-phosphatase (EC 3.1.3.36). Source: Studies on the properties of triphosphoinositide phosphomonoesterase and phosphodiesterase of rabbit iris smooth muscle (PMID 214133).
  - H2O + 1-Phosphatidyl-D-myo-inositol 4,5-bisphosphate => 1-Phosphatidyl-1D-myo-inositol 4-phosphate + Phosphate; tissue iris smooth muscle; activated by Mg2+; rate law Michaelis-Menten; pH 7.2, 37 °C; Km(1-Phosphatidyl-D-myo-inositol 4,5-bisphosphate) 9e-05 M, concentration(1-Phosphatidyl-D-myo-inositol 4,5-bisphosphate) 0 to 0.0007 M, Vmax 2.017e-07 mol s^-1 g^-1, concentration(unknown compound) 0.3 mg/ml, concentration(Mg2+) 0.001 M